Sco-GEM: Pentose phosphate pathway
Organism: Streptomyces coelicolor A3(2)
16 reactions and 27 genes.
The model file names no subsystems; reactions are grouped by the subsystem or pathway that their identifiers have in BiGG, VMH, KEGG or MetaCyc, so a group may be only a fragment of its pathway.

- 2-Dehydro-3-deoxy-D-gluconate 6-phosphate <-> Glyceraldehyde 3-phosphate + Pyruvate in the cytoplasm. 2-dehydro-3-deoxy-phosphogluconate aldolase (EC 4.1.2.14), encoded by SCM2.05c [SCO0852] or SCO2298 or SCE65.09c [SCO3473] or SCE65.31c [SCO3495].
- Glyceraldehyde 3-phosphate + Sedoheptulose 7-phosphate <-> D-Erythrose 4-phosphate + D-Fructose 6-phosphate in the cytoplasm. transaldolase (EC 2.2.1.2), encoded by SCO1936 or tal1 [SCO6662].
- Sedoheptulose 1,7-bisphosphate <-> Dihydroxyacetone phosphate + D-Erythrose 4-phosphate in the cytoplasm. Sedoheptulose 1,7-bisphosphate D-glyceraldehyde-3-phosphate-lyase (EC 4.1.2.13), encoded by SCO3649 or agaY [SCO5852].
- Glyceraldehyde 3-phosphate + Sedoheptulose 7-phosphate <-> D-Erythrose 4-phosphate + beta-D-Fructose 6-phosphate in the cytoplasm. sedoheptulose-7-phosphate:D-glyceraldehyde-3-phosphate glyceronetransferase (EC 2.2.1.2), encoded by SCO1936 or tal1 [SCO6662].
- D-Erythrose 4-phosphate + D-Xylulose 5-phosphate <-> D-Fructose 6-phosphate + Glyceraldehyde 3-phosphate in the cytoplasm. transketolase (EC 2.2.1.1), encoded by SCO1935 or tktA2 [SCO6497] or tktB [SCO6663].
- alpha-D-Ribose 5-phosphate + D-Xylulose 5-phosphate <-> Glyceraldehyde 3-phosphate + Sedoheptulose 7-phosphate in the cytoplasm. transketolase (EC 2.2.1.1), encoded by SCO1935 or tktA2 [SCO6497] or tktB [SCO6663].
- ATP + Sedoheptulose 7-phosphate -> ADP + H+ + Sedoheptulose 1,7-bisphosphate in the cytoplasm. phosphofructokinase (s7p) (EC 2.7.1.11), encoded by SCO5426 or SCO2119 or SCO1214.
- D-Glucose 6-phosphate + NADP+ <-> 6-phospho-D-glucono-1,5-lactone + H+ + NADPH in the cytoplasm. glucose 6-phosphate dehydrogenase (EC 1.1.1.49), encoded by SCO1937 or SCO6661.
- beta-D-glucose-6-phosphate + NADP+ <-> 6-phospho-D-glucono-1,5-lactone + H+ + NADPH in the cytoplasm. beta-D-glucose-6-phosphate:NADP+ 1-oxoreductase (EC 1.1.1.49), encoded by SCO1937 or SCO6661.
- 6-phospho-D-glucono-1,5-lactone + H2O -> 6-Phospho-D-gluconate + H+ in the cytoplasm. 6-phosphogluconolactonase (EC 3.1.1.31), encoded by SCC22.21 [SCO1939].
- 6-Phospho-D-gluconate + NADP+ <-> CO2 + NADPH + D-Ribulose 5-phosphate in the cytoplasm. phosphogluconate dehydrogenase (NADP) (EC 1.1.1.44), encoded by SCO0975 or SCH18.14c [SCO3877] or SC5A7.08c [SCO6658].
- D-Ribulose 5-phosphate <-> D-Xylulose 5-phosphate in the cytoplasm. ribulose 5-phosphate 3-epimerase (EC 5.1.3.1), encoded by SCO1464.
- Phosphate + D-Xylulose 5-phosphate -> Acetyl phosphate + Glyceraldehyde 3-phosphate + H2O in the cytoplasm. phosphoketolase (EC 4.1.2.9), encoded by SCO0617.
- alpha-D-Ribose 5-phosphate <-> D-Ribulose 5-phosphate in the cytoplasm. ribose-5-phosphate isomerase (EC 5.3.1.6), encoded by SCF55.03c [SCO0579] or 2SCG58.24c [SCO1224] or SC8E4.02c [SCO2627].
- alpha-D-Glucose 6-phosphate <-> beta-D-glucose-6-phosphate in the cytoplasm. alpha-D-Glucose 6-phosphate ketol-isomerase (EC 5.3.1.9), encoded by pgi [SCO1942] or pgi [SCO6659].
- D-Glucono-1,5-lactone + H2O <-> D-Gluconate + H+ in the cytoplasm. gluconolactonase (EC 3.1.1.17), encoded by SCF11.04 [SCO0524].